# A4galt, alpha 1,4-galactosyltransferase (Mus musculus)

Lipid-related gene in the LIPID MAPS Proteome Database (LMP000275). Gene ID 239559. UniProt Q3TRS1, Q3UF00.

Synonyms: -
Map Location: 15 E1 15
Summary: The protein encoded by this gene catalyzes the transfer of galactose to lactosylceramide to form globotriaosylceramide, which has been identified as the P(k) antigen of the P blood group system. The encoded protein, which is a type II membrane protein found in the Golgi, is also required for the synthesis of the bacterial verotoxins receptor. Alternative splicing results in multiple transcript variants.[provided by RefSeq, Jan 2010]
GO function: lactosylceramide 4-alpha-galactosyltransferase activity (IDA); toxic substance binding (IMP)
GO process: globoside biosynthetic process (IDA)
Domains: Alpha 1,4-glycosyltransferase domain; Glycosyltransferase, DXD sugar-binding motif; Nucleotide-diphospho-sugar transferases